Pathway figure: Norrin signals through DVL1 to stimulate barrier properties
Paper: Disheveled-1 Interacts with Claudin-5 and Contributes to Norrin-Induced Endothelial Barrier Restoration. Mónica Díaz-Coránguez, et al. Cells. 2023 Oct;12(19). PMC10571979, F8
Possible Homo sapiens genes, matched automatically to the figure's text: TSPAN12, FZD4, LRP5, LRP6, CLDN5, DVL1, CLDN3

Caption: Norrin signals through DVL1 to stimulate barrier properties. Previous studies revealed that VEGF-induces endothelial permeability and simultaneously promotes norrin signaling by inducing FZD4 co-receptor TSPAN12 migration to the plasma membrane. Norrin signals through DVL1 promoting the canonical pathway with β-catenin stabilization, likely through the closed confirmation of DVL1 involving intramolecular binding of DVL1 PDZ domain and DVL1 PDZ-BM. Data here reveal an additional non-canonical signaling pathway necessary for tight junction organization and induction of barrier properties involving the open conformation of DVL1 with its PDZ domain binding to claudin 5 PDZ-BM.
